PPARA-SIRT6 complex
Homo sapiens, CORUM

SIRT6 specifically activates PPARA, leading to decreased pyruvate oxidation, increased beta-oxidation, and increased uptake of gluconeogenic precursors, as found under a normal fasting response. Generally, it appears that SIRT6 regulates hepatic beta-oxidation by activating PPARA via NCOA2 deacetylation (see NCOA2-PPARA complex).

Functions: nucleus; regulation of gluconeogenesis; regulation of fatty acid beta-oxidation; cellular response to hormone stimulus; glucose homeostasis; positive regulation of DNA-templated transcription
Drugs: Using quantitative RT-PCR experiments in primary hepatocytes, it was shown that (non-FDA approved) synthetic PPARA agonist pirinixic acid (WY14643) increases the activity of the PPARA-SIRT6 complex (PMID: 31851938).
Cell line: HEK293 cells
Purification: coimmunoprecipitation; chromatin immunoprecipitation assay
Reference: PMID 31851938

Subunits (2):
- SIRT6 (sirtuin 6): NAD-dependent protein deacylase sirtuin-6
- PPARA (peroxisome proliferator activated receptor alpha): Peroxisome proliferator-activated receptor alpha
